Pathway figure: Simplified model of Rac1 signaling and function in learning-induced adult neurogenesis
Paper: Neuronal Rac1 Is Required for Learning-Evoked Neurogenesis. Ursula Haditsch, et al. J Neurosci. 2013 Jul 24;33(30):12229-12241. PMC3721836, F9
Possible Homo sapiens genes, matched automatically to the figure's text: BDNF, RAC1, JUN, GADD45B, DCX

Caption: A simplified model of Rac1 signaling and function in learning-induced adult neurogenesis. Loss of Rac1 function in the mature neurons of the granule cell layer changes synaptic plasticity and impairs activity-induced transcriptional changes such as the upregulation of Gadd45b and BDNF. These transient changes in the mature neurons lead to long-lasting modifications of adult neurogenesis. Neuronal activation of mature dentate granule cells induces Rac1 activity through the NMDA receptor and the TrkB receptor. Rac1 triggers activation of multiple downstream pathways including (1) the mitogen activate protein MAPK pathway, which induces expression of TGF-β1 and BDNF via c-Jun and CREB, respectively and (2) the STAT/NFκB-Gadd45b pathway (; ) leading to BDNF expression (). Loss of Rac1 in mature neurons lowers learning-induced increases of Gadd45b and BDNF expression, but increases TGF-β1 expression. The secreted extrinsic factors from mature neurons in turn regulate several key aspects of adult neurogenesis over the long term. BDNF is known to promote proliferation, whereas TGF-β1 is known to upregulate p27 Kip1, which would lead to increased cell cycle exit within the NPC and reduce overall NPC proliferation (). NMDA receptor, N-methyl-d-aspartate receptor; TrkB, tropomyosin-related kinase B; MAPK, mitogen activate protein kinase family; CREB, cAMP response element-binding protein, Gadd45b, growth arrest and DNA-damage-inducible beta; p27 Kip1, cyclin-dependent kinase inhibitor p27; NFκB, nuclear factor κ-light-chain-enhancer of activated B-cells.
